Pathway: dUMP biosynthesis
Organism: Azorhizobium caulinodans (strain ATCC 43989 / DSM 5975 / JCM 20966 / LMG 6465 / NBRC 14845 / NCIMB 13405 / ORS 571)

Class: Pyrimidine metabolism

Sub-pathway: dUMP from dCTP (dUTP route)
Step 2 of 2: Deoxyuridine 5'-triphosphate nucleotidohydrolase, gene dut (AZC_0707), UniProt A8IPW5, EC 3.6.1.23
  dUTP + H2O = dUMP + diphosphate + H(+) [RHEA:10248]
  Cofactors: Mg(2+)
  Evidence for the pathway: by sequence model
